The Van Gogh-like Protein (VANGL) Family (TC 9.B.369)
=====================================================

Transporter Classification Database family. Class 9: Incompletely Characterized Transport Systems; subclass 9.B: Putative transport proteins.

9.b.369. The Van Gogh-like Protein (VANGL) Family This family consists of proteins of 400 - 600 aas with 4 closely positioned TMSs within a larger protein with both N- and C-terminal hydrophilic domains. It is called the VANGL or Strabismus family. It may function with retromer complexes to recycle intracellular vacuolar constituents. It may function with proteins such as Frzzled, Dishevelled, Diego, Flaminco, and the cargo adaptor protein, SNx27.